Candidate Homo sapiens genes, from OCR of the figure and alias matching: MTOR, WTAP, HNRNPA2B1, RTKN2, MIR569, ITGAV, NR2F6

Caption: circRNA-mediated regulatory networks involved in hepatocellular carcinoma (HCC). A Schematic representation of the circRNA-miRNA signaling axes converging on the PI3K/AKT/mTOR pathway in HCC. Dysregulated circRNAs, such as circ100381 and circ103489, were upregulated, whereas circ101764 was downregulated, collectively modulating members of the miR-181 family and influencing PI3K/AKT signaling. The circRNA circZKSCAN1 encodes a secretory peptide (circZKSaa) that negatively regulates mTOR, thereby linking circRNA translation to metabolic signaling control. In parallel, the circCCAR1/miR-127-5p/WTAP axis, facilitated by hnRNPA2B1-dependent circRNA export, contributes to immune evasion by stabilizing PD1 expression in CD8+ T-cells, thereby promoting resistance to immunotherapy. B Oncogenic circRNAs, including circ0001459, circ104348, circ0051040, and circRHOT1, promote HCC progression through distinct regulatory axes involving miR-6165-IGF1R, miR-187-3p-RTKN2, Wnt/β-catenin signaling, miR-569-ITGAV-mediated EMT, and NR2F6 activation. In contrast, the tumor-suppressive circRNA circITCH inhibits proliferation, migration, and invasion by sponging miR-184 expression. Together, these networks highlight the context-dependent oncogenic and suppressive roles of circRNAs in HCC biology and therapeutic resistance
Paper: Revisiting potential role of metformin in the circRNA-miRNA-mRNA axis: translational medicine perspectives in gastrointestinal cancer. Juan A. Godoy, et al. Discov Oncol. 2026 Dec;17(NA). PMC13172205, F5
Pathway figure: circRNA-mediated regulatory networks involved in hepatocellular carcinoma (HCC)
